A compound

[Properties]
- Formula: H2O(C39H64N8O19)n

[Reactions]
- ATP + D-Aspartate + this compound <=> [beta-GlcNAc-(1->4)-Mur2Ac(oyl-L-Ala-gamma-D-Glu-6-N-(beta-D-Asp)-L-Lys-D-Ala-D-Ala)]n + ADP + Orthophosphate (R09590, EC 6.3.1.12)

Name of this compound: [beta-GlcNAc-(1->4)-Mur2Ac(oyl-L-Ala-gamma-D-Glu-L-Lys-D-Ala-D-Ala)]n
KEGG compound C19695

[Cross-references]
- PubChem: 135626163
